SynGO synapse annotation of Slc17a7
GO-CAM causal activity model. Organism: Mus musculus.
Rationale: Figure 1b demonstrates a reduction in the uptake of the neurotransmitter glutamate in synaptosomes from VGLUT1 knockout mice in comparison to controls, with no changes observed in seratonin uptake. 16/8/2017 Pim Literal: "Synaptic vesicle-enriched membrane fractions from VGLUT1-/- animals also exhibited a reduction in glutamate but not serotonin uptake" (Fig.1B). Experimental description: To examine the role of the different VGLUT isoforms in vivo, we inactivated mouse VGLUT1 by deleting the first two transmembrane domains through homologous recombination in embryonic stem cells (fig. S1).

Annotated activities:
1. activity of Slc17a7 [cell fractionation, knockout, transport assay: PMID 15118123]
   part of: neurotransmitter loading into synaptic vesicle (occurs in brain) [PMID 15118123]

Gene products: Slc17a7